Schematic diagram representation of EAEF-AMG improving angiogenic activity through regulation of AKT/Rheb signaling
Enzyme-Aided Extraction of Fucoidan by AMG Augments the Functionality of EPCs through Regulation of the AKT/Rheb Signaling Pathway. Vinoth Kumar Rethineswaran, et al. Mar Drugs. 2019 Jul;17(7):392. PMC6669526, F6

Schematic diagram representation of EAEF-AMG improving angiogenic activity through regulation of AKT/Rheb signaling. Exposure of EAEF-AMG up-regulated the expression of p-AKT, leading to obstruction of the perinuclear accumulation and colocalization of TSC2/LAMP1, followed by augmenting the perinuclear aggregation of mTOR/Lamp1, which further regulates downstream signaling, and intensifies EPC functionality.
